Reaction: 5-[(5-phospho-1-deoxy-D-ribulos-1-ylimino)methylamino]-1-(5-phospho-beta-D-ribosyl)imidazole-4-carboxamide(4-) (CHEBI:58525) + ammonium (CHEBI:28938) => D-erythro-1-(imidazol-4-yl)glycerol 3-phosphate(2-) (CHEBI:58278) + 5-amino-1-(5-phospho-D-ribosyl)imidazole-4-carboxamide(2-) (CHEBI:58475) + hydron (CHEBI:15378) + water (CHEBI:15377)

Catalytic residues:
- Asp11 (Asp11 in PDB 2a0n chain A, CATH 3.20.20.70): proton acceptor, proton donor
- Asp130 (Asp130 in PDB 2a0n chain A, CATH 3.20.20.70): proton acceptor, proton donor

Mechanism proposal 1 (rating 2 of 3): The reaction of PRFAR and ammonia moves through a series of imine intermediates. A nucleophilic ammonia molecule attacks the carbonyl group next to the phosphoglycerol, with subsequent imine formation. Water then hydrolyses the imine group linking the ribosephosphate and phosphoglycerol moieties, separating the substrate into a formamide and AICAR. These steps may be catalysed solely by enzyme binding, or be catalysed by the Asp 11 and Asp 130 residues necessary for the cyclisation steps. Asp 130 deprotonates -CH2- as the imine group intramolecularly attacks the electrophilic formamide group through the imine's nitrogen, with a protonated Asp 11 supplying the proton for the carbonyl oxygen atom. The resulting intermediate is cyclic with adjacent -C(OH)- and -NH- groups. Asp 11 can deprotonate -NH- leading to C=N imine bond formation, with the OH leaving as water with the proton from Asp 130.
Step 1. Ammonia performs a nucleophilic attack on the carbonyl carbon of PRFAR.
Step 2. Water is eliminated from this carbon and an imine is formed.
Step 3. The water then attacks the carbon of the other imine.
Step 4. The ribosephosphate moietie is then cleaved from the carbon and the product AICAR is released.
Step 5. Asp 130 deprotonates -CH2- as the imine group intramolecularly attacks the electrophilic formamide group through the imine's nitrogen, with a protonated Asp 11 supplying the proton for the carbonyl oxygen atom. This forms a cyclic intermediate.
Step 6. Water is eliminated from the cyclic intermediate and the product is formed.
Chemical components: bimolecular nucleophilic addition, intramolecular nucleophilic addition, cyclisation, overall product formed, bimolecular elimination, dehydration, overall reactant used, schiff base formed, proton transfer, intramolecular elimination
References: (PMID:11264293); (PMID:12795595)

The enzyme is imidazole glycerol phosphate synthase (EC 4.1.3.-), M-CSA entry 753. Reference protein: hisF (Q9X0C6) of Thermotoga maritima (strain ATCC 43589 / DSM 3109 / JCM 10099 / NBRC 100826 / MSB8).
The HisF subunit of Thermotoga maritima imidazole glycerol phosphate (ImGP) synthase catalyses the reaction of N'-((5'-phosphoribulosyl)formimino)-5-aminoimidazole-4-carboxamide-ribonucleotide (PRFAR) with ammonia to form an imine, loss of 5-aminoimidazole-4-carboxamide ribotide (AICAR), and the subsequent cyclisation to form ImGP. This reaction is the second half of the fifth step in histidine biosynthesis. ImGP and AICAR are used in histidine and purine biosynthesis respectively. Ammonia is delivered to the active site directly from an associated subunit, HisH, which hydrolyses glutamine to glutamate.
